Regulon: HutC regulon
Organism: Roseovarius nubinhibens ISM
Source: RegPrecise 3
Regulator type: Transcription factor
Regulation mode: repressor
Size: 5 genes in 3 operons
Method: comparative genomics reconstruction; positions are relative to the first gene's start codon
Biological process: Histidine utilization
Effector: cis-Urocanic acid
Regulator family: GntR/Others
Regulator locus tag: ISM_02745
Regulog: HutC - Rhodobacterales

Regulated operons:
Operon hutF
  Site: ATTATGTCCAGACATAAC at -95 (score 5.2)
  hutF (ISM_02740): Formiminoglutamic iminohydrolase (EC 3.5.3.13)
Operon hutI-hutH-hutU
  Site: ATTATGTATGGACATAAT at -86 (score 5.7)
  hutI (ISM_05640): Imidazolonepropionase (EC 3.5.2.7)
  hutH (ISM_05635): Histidine ammonia-lyase (EC 4.3.1.3)
  hutU (ISM_05630): Urocanate hydratase (EC 4.2.1.49)
Operon hutC
  Site: TCTATGTGCGTACAAATT at -67 (score 4)
  hutC (ISM_02745): Histidine utilization repressor, GntR family
